Pathway figure: Sneaking into the viral safe-houses: Implications of host components in regulating integrity and dynamics of rotaviral replication factories
Paper: Sneaking into the viral safe-houses: Implications of host components in regulating integrity and dynamics of rotaviral replication factories. Pritam Chandra, et al. Front Cell Infect Microbiol. 2022;12:977799. PMC9515456, F5

Caption: Host cellular contribution in the later events of viroplasm dynamics. Many ER chaperone proteins such as Erp57, PDI, and Calreticulin translocate near RV viroplasms. PDI and Calreticulin foster RV morphogenesis. In RV infected cells, mTOR inhibition and the autophagic signalling are induced by host microRNA-dependent mechanism and also via NSP4-Ca2+-Calmodulin-CaMKKβ-AMPK pathway. Overall, mTOR restriction causes de-repression of the ULK1 complex which subsequently forms phagophore through Beclin1 complex activation and LC3 II lipidation. However, autophagosomes are prevented from lysosomal targeting in RV infected cells; instead, they are utilized for carrying the RV proteins NSP4 and VP7 coming out with the ER-derived COP-II vesicles to maturing progeny virions within viroplasms, thereby aiding in outer capsid assembly. Inhibiting CaMKKβ by STO-609 abrogates the presence of NSP4 and VP7 to reside surrounding autophagosome-engulfed viroplasms, leading to curtailed RV progeny yield. Other host contributors which aid in the RV morphogenesis within viroplasms are subunits (ATP5B, ATP5A1, ATP5O) of the mitochondrial ATP synthase holoenzyme that re-locate to viroplasms and interact with the 3′ UTR consensus of RV RNAs (5′-UGUGACC-3′). Potential involvement of an intermediate protein has been speculated to facilitate the ATP synthase-RV RNA 3′ UTR association. Chemical inhibitors targeting ATP synthase such as Isoapoptolidin, Venturicidin, and BDM antagonize RV progeny yield.
